Pathway figure: Schematic representation of the data
Paper: Nuclear receptors agonists exert opposing effects on the inflammation dependent survival of breast cancer stem cells. A Papi, et al. Cell Death Differ. 2012 Jul;19(7):1208-1219. PMC3374082, F7
Candidate Homo sapiens genes, from OCR of the figure and alias matching: PPARA, NOTCH3, IL6, HLA-DRB1, APOE

Caption: Schematic representation of the data. Antagonistic and agonistic effects of NRs in MS. Agonist of PPARγ (PGZ), of RXRs (IIF) and of RARα (RA) hamper MS formation inhibit NF-κB/IL6 axis and switch-off MS regulatory genes (SLUG, Notch3, Jagged1). At variance the agonist of PPARα (WY) promotes formation of MS, inducing inflammation by NF-κB pathway
